# PTGFR
Type: protein
Organism: Homo sapiens
Identifier: P43088
Protein name: Prostaglandin F2-alpha receptor

Targets:
1. PTGFR up-regulates the activity of GNA11 by binding. PMID 35302493
2. PTGFR up-regulates the activity of GNA12 by binding. PMID 35302493
3. PTGFR up-regulates the activity of GNA13 by binding. PMID 35302493
4. PTGFR up-regulates the activity of GNA14 by binding. PMID 35302493, PMID 31160049
5. PTGFR up-regulates the activity of GNA15 by binding. PMID 35302493
6. PTGFR up-regulates the activity of GNAL by binding. PMID 31160049
7. PTGFR up-regulates the activity of GNAO1 by binding. PMID 35302493
8. PTGFR up-regulates the activity of GNAQ by binding. PMID 31160049, PMID 35302493
9. PTGFR up-regulates the activity of GNAS by binding. PMID 31160049
10. PTGFR up-regulates the activity of GNAZ by binding. PMID 35302493